Organism: Homo sapiens

Regulation collected from pathway and interaction resources:
LIMK2 (LIM domain kinase 2) acts on [this gene product] [ACSN, HPRD, PhosphoSite, iPTMnet; PMID 10461188, 10559936, 10613909, 11340065, 11413130, 11950587, 7615564]
LIMK1 (LIM domain kinase 1) acts on [this gene product] [ACSN, HPRD, PhosphoSite, iPTMnet; PMID 10461188, 10559936, 10613909, 11340065, 11413130, 11950587]
TESK2 (Dual specificity testis-specific protein kinase 2) inhibits [this gene product] [HPRD, HPRD-phos, PhosphoPoint, PhosphoSite, SIGNOR, iPTMnet; PMID 11418599, 19413330, 19651622, 20068231]
SSH1 (Protein phosphatase Slingshot homolog 1) acts on [this gene product] [DEPOD; PMID 11832213]
Signalling regulators without a cited paper, each activates [this gene product]: ACTRT1 [Wang]
AR (Androgen receptor) regulates transcription of [this gene product] [HTRIdb; PMID 20610535]
FOXP3 (Forkhead box protein P3) regulates transcription of [this gene product] [HTRIdb; PMID 20554955]
ZNF331 (Zinc finger protein 331) represses transcription of [this gene product] [NTNU.Curated; PMID 22370639]
hsa-miR-362-5p targets the mRNA of [this gene product] [miRTarBase; PMID 34120636]
Dephosphorylation at Ser3 by SSH1 [DEPOD; PMID 11832213]
Phosphorylation at Ser3 by TESK2 [HPRD, KEA, PhosphoSite, SIGNOR; PMID 11418599, 19413330, 19651622, 20068231]; LIMK2 [HPRD, PhosphoSite]; LIMK1 [HPRD, PhosphoSite]; TESK1 [PhosphoSite]
Binding partners, no direction known: ACTB [HINT, HPRD, HuRI, InnateDB, IntAct, SPIKE; PMID 35271311, 16189514, 25416956, 29892012, 31515488, 32296183]; ACTG1 [HPRD, HuRI, InnateDB, IntAct, SPIKE; PMID 8399167, 25416956, 16189514, 32296183]; CFTR [HINT, IntAct; PMID 26618866, 29924966, 35156780]; SMAD9 [HPRD, SPIKE; PMID 15231748, 16189514]; TAX1BP1 [HuRI, IntAct; PMID 25416956, 32296183]

Intercellular roles and location: intracellular
NetPath pathways: Thyroid-stimulating hormone (TSH)

Target: DSTN
Identifier: P60981
Protein name: Destrin